Orthopoxvirus hemagglutinin
KEGG ortholog K24599
Symbol: HA

Pathways
Virion - Orthopoxvirus (map03268)

Functional classification
KEGG Orthology (KO) > Brite Hierarchies > Viral protein families > Viral proteins
KEGG Orthology (KO) > Brite Hierarchies > Viral protein families > Viral fusion proteins
Viral proteins > dsDNA viruses > Poxviridae
Viral fusion proteins > Unclassified viral fusion proteins > Poxviridae

References
Smith GL et al. Nucleotide sequence of 42 kbp of vaccinia virus strain WR from near the right inverted terminal repeat. J Gen Virol 72 ( Pt 6):1349-76 (1991) PMID:2045793
